FunCoup subnetwork of candidate cancer gene RPA1 surrounded by functionally coupled known cancer genes
Network-based Identification of Novel Cancer Genes. Gabriel Östlund, et al. Mol Cell Proteomics. 2010 Apr;9(4):648-655. PMC2860235, Fig. 7

FunCoup subnetwork of candidate cancer gene RPA1 surrounded by functionally coupled known cancer genes. RPA1 is the yellow circle, whereas the known cancer genes are colored/shaped according to KEGG () pathway membership. Note that KEGG contains a relatively small number of cancer pathways; hence, most genes are not assigned to any pathway (gray balls). All green genes are from cancer pathways, however. The figure was made using the jSquid applet ().

Candidate Homo sapiens genes, from OCR of the figure and alias matching: PMS2, SART3, MUTYH, CHFR
